A glycan

Properties
Mass: 852.8
Composition: (Gal)2 (GlcN)1 (GlcNAc)1 (LFuc)1

Name of this glycan: (Gal)2 (GlcN)1 (GlcNAc)1 (LFuc)1
KEGG glycan G06841

Cross-references
CCSD
GlyTouCan: G50557XM
JCGGDB: JCGG-STR012751
